Illustration of Altered Glucose Dependency in Drug-Resistant Cancer Cells
The Illustration of Altered Glucose Dependency in Drug-Resistant Cancer Cells. Kausik Bishayee, et al. Int J Mol Sci. 2023 Sep;24(18):13928. PMC10530558, F1

Primary tumors are metabolically dependent on the Warburg pathway for fast energy and carbon sources, and several oncogenic activations feed into it. The first line of cancer therapy with multiple pathway blockers can inhibit the oncogenic activations, but in turn, cancer cells reprogram themselves, and dependency upon the Warburg pathway shifts to other metabolic pathways. Moreover, the theory of CSC’s self-renewal is now a popular area of study, which might be a factor that controls tumor recurrence. The evolved drug-resistant tumors are more aggressive and do metastasize to distant sites in the human body and form secondary tumors. CSC: cancer stem cells, “↑” indicates upregulation and “?” indicates the probable pathway activation (This figure was drawn using the Bio Render app).

Automatic matches of the figure's words to Homo sapiens gene names (unchecked): HIF1A, MYC, MYCN, KRAS
